Relations of Homo sapiens CIAO3 in Comparative Toxicogenomics Database, through Pathway Commons
This database curates links between chemicals and genes. Its gene-to-gene pairs are inferred by rule, often only because both genes are linked to the same chemical, so the cited papers may not show a direct effect.

CIAO3 has its expression controlled by INS [PMID 28628672].
CIAO3 is affected by 2-palmitoylglycerol [PMID 37199045]; 3-isobutyl-1-methyl-7H-xanthine [PMID 28628672]; Arsenic [PMID 25304211]; N(alpha)-methyl-L-tryptophan [PMID 31054353]; acrolein [PMID 32699268]; acrylamide [PMID 32763439]; all-trans-retinoic acid [PMID 33167477]; alpha-pinene [PMID 32699268]; atrazine [PMID 22378314]; bisphenol F [PMID 28628672, 31601247]; cyclosporin A [PMID 27989131]; dexamethasone [PMID 28628672]; fulvestrant [PMID 31601247]; indometacin [PMID 28628672]; ozone [PMID 32699268]; pyrimidifen [PMID 33512557]; sodium arsenite [PMID 29319823]; valproic acid [PMID 29154799]; volatile organic compound [PMID 32699268].